Pyranosides (cpd28001) in ModelSEED biochemistry

formula C6H11O6R, charge 0; SMILES *OC1OC(CO)C(O)C(O)C1O

Synonyms: a pyranoside

MetaCyc Pyranosides

Consumed in:
- Acceptor + Pyranosides <=> 3-Dehydropyranosides + Donor-H2 (rxn24533, EC 1.1.99.29)
- Acceptor + Pyranosides <=> 34-Didehydropyranosides + Donor-H2 (rxn24536, EC 1.1.99.29)